RHEA:60372: D-fructose(out) = D-fructose(in)

Left side:
- D-fructose [D-fructofuranose] (outside): CHEBI:37721; formula C6H12O6, charge 0; SMILES OC[C@H]1OC(O)(CO)[C@@H](O)[C@@H]1O
Right side:
- D-fructose [D-fructofuranose] (inside): CHEBI:37721; formula C6H12O6, charge 0; SMILES OC[C@H]1OC(O)(CO)[C@@H](O)[C@@H]1O
Reaction SMILES (left to right): OC[C@H]1OC(O)(CO)[C@@H](O)[C@@H]1O>>OC[C@H]1OC(O)(CO)[C@@H](O)[C@@H]1O
Status: approved, transport across a membrane, chemically balanced.

Enzymes curated in Swiss-Prot (27 proteins, 16 organisms):
- Homo sapiens (Human): SLC2A2, Solute carrier family 2, facilitated glucose transporter member 2 (P11168; experimental; PMID:23396969, PMID:28083649, PMID:40209957, PMID:8457197); SLC2A5, Solute carrier family 2, facilitated glucose transporter member 5 (P22732; experimental; PMID:17710649, PMID:28083649, PMID:29548810, PMID:8333543); SLC2A7, Solute carrier family 2, facilitated glucose transporter member 7 (Q6PXP3; experimental; PMID:16186102, PMID:29548810); SLC2A8, Solute carrier family 2, facilitated glucose transporter member 8 (Q9NY64; by similarity)
- Mus musculus (Mouse): Slc2a7, Solute carrier family 2, facilitated glucose transporter member 7 (P0C6A1; by similarity); Slc2a2, Solute carrier family 2, facilitated glucose transporter member 2 (P14246; by similarity); Slc2a8, Solute carrier family 2, facilitated glucose transporter member 8 (Q9JIF3; experimental; PMID:23396969); Slc2a5, Solute carrier family 2, facilitated glucose transporter member 5 (Q9WV38; by similarity)
- Plasmodium falciparum (isolate 3D7): HT1, Hexose transporter 1 (Q7KWJ5; physiological direction left-to-right; experimental; PMID:10954735, PMID:12792024, PMID:31996846)
- Plasmodium knowlesi: HT1, Hexose transporter 1 (Q8I762; physiological direction left-to-right; experimental; PMID:12238947)
- Plasmodium yoelii yoelii: HT1, Hexose transporter 1 (Q7RR38; physiological direction left-to-right; experimental; PMID:12238947)
- Rattus norvegicus (Rat): Slc2a7, Solute carrier family 2, facilitated glucose transporter member 7 (A4ZYQ5; by similarity); Slc2a2, Solute carrier family 2, facilitated glucose transporter member 2 (P12336; by similarity); Slc2a5, Solute carrier family 2, facilitated glucose transporter member 5 (P43427; experimental; PMID:26416735); Slc2a8, Solute carrier family 2, facilitated glucose transporter member 8 (Q9JJZ1; by similarity)
- Toxoplasma gondii: GT1, Hexose transporter 1 (Q8MUM2; physiological direction left-to-right; experimental; PMID:12238947, PMID:19617561)
- Bos taurus (Bovine): SLC2A2, Solute carrier family 2, facilitated glucose transporter member 2 (P58351; by similarity); SLC2A5, Solute carrier family 2, facilitated glucose transporter member 5 (P58353; by similarity); SLC2A8, Solute carrier family 2, facilitated glucose transporter member 8 (P58354; by similarity)
- Equus caballus (Horse): SLC2A5, Solute carrier family 2, facilitated glucose transporter member 5 (Q863Y9; by similarity)
- Gallus gallus (Chicken): SLC2A2, Solute carrier family 2, facilitated glucose transporter member 2 (Q90592; by similarity)
- Oryctolagus cuniculus (Rabbit): SLC2A5, Solute carrier family 2, facilitated glucose transporter member 5 (P46408; by similarity)
- Ovis aries (Sheep): SLC2A5, Solute carrier family 2, facilitated glucose transporter member 5 (Q8WMN1; by similarity)
- Plasmodium vivax: HT1, Hexose transporter 1 (Q700M0; physiological direction left-to-right; by similarity)
- Plasmodium vivax (strain Brazil I): HT1, Hexose transporter 1 (A0A0J9SZQ5; physiological direction left-to-right; by similarity)
- Pongo abelii (Sumatran orangutan) (Pongo pygmaeus abelii): SLC2A5, Solute carrier family 2, facilitated glucose transporter member 5 (Q5RET7; by similarity)
- Sus scrofa (Pig): SLC2A2, Solute carrier family 2, facilitated glucose transporter member 2 (O62786; by similarity)

Literature: PMID:19617561, PMID:8333543, PMID:26416735, PMID:31996846
